MNXR191483: reaction in the MetaNetX namespace

Reaction: (Z)-1-(glutathion-S-yl)-N-hydroxy-omega-(methylsulfanyl)hexan-1-imine (MNXM10377) + H2O (WATER) = 1-(methylsulfanyl)-6-aci-nitrohexane (MNXM1104997) + glutathione (MNXM490899)
Mass and charge balanced.
Compounds:
- (Z)-1-(glutathion-S-yl)-N-hydroxy-omega-(methylsulfanyl)hexan-1-imine (MNXM10377; metacycM:CPD-12396), C17H29N4O7S2, charge -1, SMILES CSCCCCC/C(=N/O)SC[C@H](NC(=O)CC[C@H]([NH3+])C(=O)[O-])C(=O)NCC(=O)[O-]
- H2O (WATER; mnx:WATER), H2O, charge 0, SMILES [H]O[H]
- 1-(methylsulfanyl)-6-aci-nitrohexane (MNXM1104997; metacycM:CPD-12395), C7H15NO2S, charge 0, SMILES CSCCCCC/C=[N+](\[O-])O
- glutathione (MNXM490899; chebi:57925), C10H16N3O6S, charge -1, SMILES [NH3+][C@@H](CCC(=O)N[C@@H](CS)C(=O)NCC(=O)[O-])C(=O)[O-]

The same reaction in each source database:
- MetaCyc RXN-11424: 1-(methylsulfanyl)-6-aci-nitrohexane + glutathione => (Z)-1-(glutathion-S-yl)-N-hydroxy-omega-(methylsulfanyl)hexan-1-imine + H2O
